Reaction: Cholesterol ester (from FULLR2) + 1-hexadecanoyl-sn-glycero-3-phospho-(1D-myo-inositol) = Phosphatidylinositol (homo sapiens) + cholesterol
Not balanced or not checked.
Compounds:
- Cholesterol ester (from FULLR2) (MNXM10930; biggM:xolest2_hs), C28H45O2*, charge 0, SMILES [*]C(=O)O[C@H]1CC[C@@]2(C)C(=CC[C@H]3[C@@H]4CC[C@H]([C@H](C)CCCC(C)C)[C@@]4(C)CC[C@@H]32)C1
- 1-hexadecanoyl-sn-glycero-3-phospho-(1D-myo-inositol) (MNXM1104719; chebi:72833), C25H48O12P, charge -1, SMILES CCCCCCCCCCCCCCCC(=O)OC[C@@H](O)COP(=O)([O-])O[C@@H]1[C@H](O)[C@H](O)[C@@H](O)[C@H](O)[C@H]1O
- Phosphatidylinositol (homo sapiens) (MNXM1104079; biggM:pail_hs), C11H16O13P*2, charge -1, SMILES [*]C(=O)OC[C@H](COP(=O)([O-])O[C@@H]1[C@H](O)[C@H](O)[C@@H](O)[C@H](O)[C@H]1O)OC([*])=O
- cholesterol (MNXM726122; chebi:16113), C27H46O, charge 0, SMILES CC(C)CCC[C@@H](C)[C@H]1CC[C@H]2[C@@H]3CC=C4C[C@@H](O)CC[C@]4(C)[C@H]3CC[C@]12C

The same reaction in each source database:
- BiGG: Cholesterol ester (from FULLR2) + 1-Palmitoylglycerophosphoinositol = Chsterol c + Phosphatidylinositol (homo sapiens)

Names: Lecithin-Cholesterol Acyltransferase, Formation of 1-Palmitoylglycerophosphoinositol

Source identifiers: BiGG LCAT55e
MetaNetX MNXR159145
